Organism: Homo sapiens

Regulation collected from pathway and interaction resources:
1. hsa-miR-15a-5p targets the mRNA of [this gene product] [miRecords; PMID 18362358]
2. hsa-miR-16 targets the mRNA of [this gene product] [miRecords; PMID 18362358]

Intercellular roles and location: intracellular, transmembrane

Target: LYSET
Identifier: Q8N6I4
Protein name: Lysosomal enzyme trafficking factor